Organism: Nocardiaceae
Source: RegPrecise 3
Regulator type: Transcription factor
Genomes: Rhodococcus sp. RHA1 (1 genes); Rhodococcus erythropolis PR4 (1 genes); Nocardia farcinica IFM 10152 (1 genes); Rhodococcus opacus B4 (1 genes)
Most common sites: GAATTGGCCCAA-(12)-GAATTGAACCAT, AGATTGGCCCAT-(12)-GGATTGAACCAT, GAAATGGCCCAT-(12)-GGAATGGACCAT, GAATTGGCCCAA-(12)-GAATTGAACCAC

Regulated gene orthologs, most conserved first:
- pcaC (4-carboxymuconolactone decarboxylase domain/alkylhydroperoxidase AhpD family core domain protein): 4 of 4 genomes (RHA1_ro05073, RER_05320, nfa21120, ROP_51340)

Regulog: Nfa21130 - Nocardiaceae
Biological process: Metabolite transport
Regulator family: GntR/MocR
